GRIN2D: pathway-derived functional interactions
Reactome functional interaction network. Organism: Homo sapiens.

- GRIN2D acts on [catalysis] RAC1, RHOG, RHOJ, RHOQ.
- GRIN2D is acted on by [catalysis] PKN1, PKN2, PKN3, PRKCA, PRKCB, PRKCD, PRKCE, PRKCG, PRKCH, PRKCI, PRKCQ, PRKCZ.
- GRIN2D is functionally linked, without direction, to [same complex, shared input] BEGAIN, DLG2, DLG3, DLG4, GRIN1, GRIN2A, GRIN2B, HTT, LRFN1, LRFN2, PDLIM5, SIPA1L1.
- GRIN2D is functionally linked, without direction, to [same complex] GRIK1, GRIK2, GRIK3, GRIK4, GRIK5, HAP1.